flavokawain A
Mus musculus, Comparative Toxicogenomics Database, MeSH C500809

Interactions in context:
- flavokawain A inhibits the reaction [Lipopolysaccharides affects the localization of [JUN protein binds to FOS protein]] (PMID 23727179)
- flavokawain A inhibits the reaction [Lipopolysaccharides results in increased expression of IL1B protein] (PMID 23727179)
- flavokawain A inhibits the reaction [Lipopolysaccharides results in increased expression of IL6 mRNA] (PMID 23727179)
- flavokawain A inhibits the reaction [Lipopolysaccharides results in increased expression of IL6 protein] (PMID 23727179)
- flavokawain A inhibits the reaction [Lipopolysaccharides results in increased phosphorylation of JUN protein] (PMID 23727179)
- flavokawain A inhibits the reaction [Lipopolysaccharides results in increased degradation of NFKBIA protein] (PMID 23727179)
- flavokawain A inhibits the reaction [Lipopolysaccharides promotes the reaction [NOS2 protein results in increased chemical synthesis of Nitric Oxide]] (PMID 23727179)
- flavokawain A inhibits the reaction [Lipopolysaccharides results in increased expression of NOS2 mRNA] (PMID 23727179)
- flavokawain A inhibits the reaction [Lipopolysaccharides results in increased expression of NOS2 protein] (PMID 23727179)
- flavokawain A inhibits the reaction [Lipopolysaccharides promotes the reaction [PTGS2 protein results in increased chemical synthesis of Dinoprostone]] (PMID 23727179)
- flavokawain A inhibits the reaction [Lipopolysaccharides results in increased expression of PTGS2 mRNA] (PMID 23727179)
- flavokawain A inhibits the reaction [Lipopolysaccharides results in increased expression of PTGS2 protein] (PMID 23727179)
- flavokawain A inhibits the reaction [Lipopolysaccharides affects the localization of RELA protein] (PMID 23727179)
- flavokawain A inhibits the reaction [Lipopolysaccharides results in increased phosphorylation of RELA protein] (PMID 23727179)
- flavokawain A inhibits the reaction [Lipopolysaccharides results in increased expression of TNF mRNA] (PMID 23727179)
- flavokawain A inhibits the reaction [Lipopolysaccharides results in increased expression of TNF protein] (PMID 23727179)

Effects on cell and tissue processes:
- flavokawain A results in increased cell death, in Macrophages, Cell Line, Tumor (PMID 23727179)
- flavokawain A inhibits the reaction [Lipopolysaccharides results in increased JUN phosphorylation], in Macrophages, Cell Line, Tumor (PMID 23727179)
- flavokawain A inhibits the reaction [Lipopolysaccharides affects positive regulation of I-kappaB kinase/NF-kappaB signaling], in Macrophages, Cell Line, Tumor (PMID 23727179)
- flavokawain A inhibits the reaction [Lipopolysaccharides affects positive regulation of JUN kinase activity], in Macrophages, Cell Line, Tumor (PMID 23727179)
- flavokawain A inhibits the reaction [Lipopolysaccharides affects positive regulation of NF-kappaB transcription factor activity], in Macrophages, Cell Line, Tumor (PMID 23727179)
- flavokawain A inhibits the reaction [Lipopolysaccharides affects positive regulation of NIK/NF-kappaB signaling], in Macrophages, Cell Line, Tumor (PMID 23727179)
- flavokawain A inhibits the reaction [Lipopolysaccharides affects positive regulation of p38MAPK cascade], in Macrophages, Cell Line, Tumor (PMID 23727179)
